TIGRFAM in Faecalibacterium prausnitzii
Subsystem of OptFlux repository model iFap484, a genome-scale metabolic model of Faecalibacterium prausnitzii. It holds 6 reactions and 5 genes.

reaction | equation | compartment | EC | gene rule | PMID
histidinol dehydrogenase | H2O_H2O + 2 NAD+_C21H27N7O14P2 + L-Histidinol_C6H11N3O → 3 H+ + 2 NADH_C21H29N7O14P2 + L-Histidine_C6H9N3O2 | cytosol | 1.1.1.23 | FAEPRAA2165_00487 | -
glucosamine-1-phosphate N-acetyltransferase | Acetyl-CoA_C23H38N7O17P3S + D-Glucosamine 1-phosphate_C6H14NO8P → H+ + Coenzyme A_C21H36N7O16P3S + N-Acetyl-D-glucosamine 1-phosphate_C8H14NO9P | cytosol | 2.3.1.157 | FAEPRAA2165_00662 | -
UDP-N-acetylglucosamine diphosphorylase | H+ + UTP_C9H15N2O15P3 + N-Acetyl-D-glucosamine 1-phosphate_C8H14NO9P → Diphosphate_H4O7P2 + UDP-N-acetyl-D-glucosamine_C17H27N3O17P2 | cytosol | 2.7.7.23 | FAEPRAA2165_00662 | -
1-deoxy-D-xylulose reductoisomerase | H+ + NADPH_C21H30N7O17P3 + 1-deoxy-D-xylulose 5-phosphate_C5H11O7P → NADP+_C21H28N7O17P3 + 2-C-methyl-D-erythritol 4-phosphate_C5H13O7P | cytosol | 1.1.1.267 | FAEPRAA2165_02168 | -
2-C-methyl-D-erythritol 4-phosphate cytidylyltransferase | H+ + CTP_C9H16N3O14P3 + 2-C-methyl-D-erythritol 4-phosphate_C5H13O7P → Diphosphate_H4O7P2 + 4-(cytidine 5'-diphospho)-2-C-methyl-D-erythritol_C14H25N3O14P2 | cytosol | 2.7.7.60 | FAEPRAA2165_01952 | -
2-C-methyl-D-erythritol 2,4-cyclodiphosphate synthase | 2-phospho-4-(cytidine 5'-diphospho)-2-C-methyl-D-erythritol_C14H22N3O17P3 → CMP_C9H14N3O8P + 2-C-methyl-D-erythritol 2,4-cyclodiphosphate_C5H12O9P2 | cytosol | 4.6.1.12 | FAEPRAA2165_01953 | -

Genes: FAEPRAA2165_00487, FAEPRAA2165_00662, FAEPRAA2165_02168, FAEPRAA2165_01952, FAEPRAA2165_01953